Progress in understanding the role of lncRNA in programmed cell death
Progress in understanding the role of lncRNA in programmed cell death. Na Jiang, et al. Cell Death Discov. 2021;7:30. PMC7870930, F3

Necroptosis is a newly-described form of programmed cell death. Activating MLKL plays an important role in this process. The most widely studied subtype involves the TNF-inducible cell signal. In TNF-activated cells, RIPK1 is activated, and then activated RIPK1 forms complex IIb with RIPK3. MLKL is then phosphorylated by RIPK3 and recruited into the necrosome through interaction with RIPK3. By targeting organelles such as mitochondria and/or lysosomes, the cell membrane is destroyed, eventually leading to necrosis by cell lysis. LncRNA can regulate necroptosis by influencing this pathway. For example, the lncRNA NRF can directly downregulate miR-873, thereby reducing RIPK1/RIPK3 inhibition by miR-837, finally promoting necroptosis. In fibroblasts and macrophages, TLR3 or TLR4 interacts with RIPK3 through Total Recordable Incident Frequency (TRIF) to directly activate necrosis, independent from the RIPK1 signaling pathway. Cell swelling, mitochondrial dysfunction, membrane permeability, and cytoplasmic content release are observed.

Possible Homo sapiens genes, matched automatically to the figure's text: TNF, RIPK1, MLKL, RIPK3
